Reactions and enzymes of one metabolic pathway
1. UDP-glucose + salicylic acid = UDP + salicylic acid 7-O-beta-D-glucoside
   enzyme:  (EC 2.4.1); isoflavone 7-O-glucosyltransferase (EC 2.4.1.170) [Homo sapiens UGT3A1, UGT3A2; Mus musculus Ugt3a1, Ugt3a2]
   note: natural substrates
   ids: MetaCyc RXN-11658; BRENDA BS380386
Gene names in square brackets are Swiss-Prot proteins with that EC number.

Pathway: salicylate glucosides biosynthesis IV (MetaCyc pathway; reactions matched in BKMS-react)